Organism: Pseudomonas aeruginosa PAO1
Location: Cytoplasmic Membrane
General function: sodium ion transport
Specific function: bile acid:sodium symporter activity

Protein: probable transporter (PA1650)